NCS 382
Homo sapiens, Comparative Toxicogenomics Database, MeSH C066471

NCS 382 results in increased expression of mRNA:
- AKT1, ALDH1A1, ALDH2, FBXO6, GPD1, HTRA4, LMNA, MLH1, NPLOC4, NUDT15, PCNA, SLC10A1, SLC51B, SOD1, STBD1, TNFRSF1A (PMID 28119166)

NCS 382 results in decreased expression of mRNA:
- CD36, HOXA3, HSPB1, SEL1L, SERPINA3, SLC2A3, SLC51A, SREBF1 (PMID 28119166)

NCS 382 affects the expression of mRNA:
- TP53 (PMID 28119166)

Effects on cell and tissue processes:
- NCS 382 results in increased positive regulation of cell death, in Hep G2 Cells (PMID 28119166)
